References for The DNA Origami Transmembrane Large Porin (DOTLP) Family (TC 1.D.319)

Göpfrich, K., C.Y. Li, M. Ricci, S.P. Bhamidimarri, J. Yoo, B. Gyenes, A. Ohmann, M. Winterhalter, A. Aksimentiev, and U.F. Keyser. (2016). Large-Conductance Transmembrane Porin Made from DNA Origami. ACS Nano 10: 8207-8214.